indolo(3,2-b)carbazole
organism not stated, Comparative Toxicogenomics Database, MeSH C075954

Indolo(3,2-b)carbazole binds to protein:
- AHR (PMID 23994337)

Interactions in context:
- indolo(3,2-b)carbazole binds to and results in increased activity of AHR protein (PMID 24013123)
